ASXL1-RARB complex
Homo sapiens, CORUM

Formation of the ASXL1-RARB complex is ligand-dependent.

Functions: nucleus
Drugs: Using GST-pulldown experiments, it was shown that tretinoin (all-trans retinoic acid; atRA; T-RA) increases the formation of the ASXL1-RARB complex (PMID: 16606617).
Cell line: in vitro; NIH3T3
Purification: coimmunoprecipitation; gst pull down
Reference: PMID 16606617

Subunits (2):
- ASXL1 (ASXL transcriptional regulator 1): Polycomb group protein ASXL1
- RARB (retinoic acid receptor beta): Retinoic acid receptor beta
